Spermidine biosynthesis in Escherichia coli (strain UTI89 / UPEC)

Class: Amine and polyamine biosynthesis

Sub-pathway: spermidine from putrescine
Step 1 of 1: Polyamine aminopropyltransferase, gene speE (UTI89_C0134), UniProt Q1RG70, EC 2.5.1.16
  S-adenosyl 3-(methylsulfanyl)propylamine + putrescine = S-methyl-5'-thioadenosine + spermidine + H(+) [RHEA:12721]
  Location: Cytoplasm
  Evidence for the pathway: by sequence model
